Reaction: CO2 + NADP(+) + (3R)-3-Hydroxytetradecanoyl-[acyl-carrier protein] + ACP = Dodecanoyl-ACP + Malonyl-acyl-carrierprotein- + NADPH
Not balanced or not checked.
Compounds:
- CO2 (MNXM13; chebi:16526), CO2, charge 0, SMILES O=C=O
- NADP(+) (MNXM5; chebi:58349), C21H25N7O17P3, charge -3, SMILES NC(=O)C1=CC=C[N+]([C@@H]2O[C@H](COP(=O)([O-])OP(=O)([O-])OC[C@H]3O[C@@H](N4C=NC5=C4N=CN=C5N)[C@H](OP(=O)([O-])[O-])[C@@H]3O)[C@@H](O)[C@H]2O)=C1
- (3R)-3-Hydroxytetradecanoyl-[acyl-carrier protein] (MNXM728567; keggC:C04688), C14H27O2S*, charge 0, SMILES [*]SC(=O)C[C@H](O)CCCCCCCCCCC
- ACP (MNXM740696; seedM:cpd11493)
- Dodecanoyl-ACP (MNXM726235; seedM:cpd11468)
- Malonyl-acyl-carrierprotein- (MNXM731940; seedM:cpd11492)
- NADPH (MNXM738702; chebi:57783), C21H26N7O17P3, charge -4, SMILES NC(=O)C1=CN([C@@H]2O[C@H](COP(=O)([O-])OP(=O)([O-])OC[C@H]3O[C@@H](N4C=NC5=C4N=CN=C5N)[C@H](OP(=O)([O-])[O-])[C@@H]3O)[C@@H](O)[C@H]2O)C=CC1

The same reaction in each source database:
- ModelSEED: NADPH + Dodecanoyl-ACP + Malonyl-acyl-carrierprotein- = NADP + CO2 + HMA + ACP

Names: 3-hydroxy-myristoyl-ACP synthesis; KAS16

Source identifiers: ModelSEED rxn10100
MetaNetX MNXR136182
